1-O-(alk-1Z-enyl)-2-acyl-sn-glycero-3-phospho-(1'-sn-glycerol)
============================================================

SwissLipids class SLM:000508799.
Abbreviation: PG(P-)
Synonyms: Phosphatidylglycerol(P-)
Parent class: 1-O-(alk-1-enyl)-2-acyl-glycero-3-phosphoglycerol
Formula: C9H14O9PR2
SMILES: O(P(=O)(OC[C@H](CO)O)[O-])C[C@H](OC(=O)*)CO/C=C\*
ChEBI: CHEBI:132526
Lipid structures in the class: 1512